Increased incidence of respiratory disease
Key event 2087, AOP-Wiki

Level of organisation: Individual

Part of:
- AOPs of amorphous silica nanoparticles: ROS-mediated oxidative stress increased respiratory dysfunction and diseases. (AOP 481, as adverse outcome)